Class: enzyme

Ligands:
- Approved drug: apremilast (inhibitor, inhibition, selective; pIC50 6.9; human; PMID 24882690)
- Approved drug: ibudilast (inhibitor, inhibition; pIC50 6.6; human; PMID 18686943)
- 6-Hydroxy-5,7-dimethoxyflavone (inhibitor, inhibition, selective; pIC50 5.8; human; PMID 28263828)
- CDP840 (inhibitor, inhibition, family selective; pKi 7.7; human; PMID 9631241)
- MK-0359 (inhibitor, inhibition; pIC50 8.0; human; PMID 17428447)
- RS-25344 (inhibitor, inhibition; pIC50 8.1; human; PMID 9720765)
- Ro20-1724 (inhibitor, inhibition, family selective; pIC50 5.4; human; PMID 9177268)
- rolipram (inhibitor, inhibition, family selective; pIC50 6.5; human; PMID 9177268)

Target: phosphodiesterase 4C
Family: Phosphodiesterases, 3',5'-cyclic nucleotide (PDEs)
Genes: human PDE4C; mouse Pde4c; rat Pde4c